Pathway figure: Deciphering the role of transforming growth factor-beta 1 as a diagnostic-prognostic-therapeutic candidate against hepatocellular carcinoma
Paper: Deciphering the role of transforming growth factor-beta 1 as a diagnostic-prognostic-therapeutic candidate against hepatocellular carcinoma. Aswathy R Devan, et al. World J Gastroenterol. 2022 Sep 28;28(36):5250-5264. PMC9521521, F2
Possible Homo sapiens genes, matched automatically to the figure's text: TGFBR1, LAP, RHOA, GRB2, MTOR
Possible Mus musculus genes, matched automatically to the figure's text: Tgfbr1, Tgfbr2, Smad2, Smad3, Smad4, Rhoa, am, Grb2, Mtor

Caption: Transforming growth factor-beta 1 signaling pathway. Smad and non-Smad pathways mainly regulate transforming growth factor-beta 1 (TGF-β1) signal transduction. Integrin signaling triggers the activation and release of TGF-β1 from LCC (large latent complex). Activated TGF-β1 binds TGF-β type II receptor, leading to phosphorylation of TGF-β type I receptor and associated Smad proteins, mainly Smad-2 and Smad-3. Phosphorylated Smad-2 and 3, complex with the co-Smad, Smad-7, form a ternary complex. This ternary complex then translocates into the nucleus, binds to Smad binding elements and regulates the transcription of TGF-β-related genes. TGF: Transforming growth factor; LAP: Latency associated protein; LTAB: Latent transforming growth factor-beta binding protein; SBE: Smad binding elements; ECM: Extracellular matrix; mTOR: Mammalian target of Rapamycin; PI3K: Phosphoinositide 3-kinase; AKT: AKT serine/threonine kinase 1; MKK: Mitogen-activated protein kinase kinase; JNK: C-Jun N-terminal kinase.
